Candidate Homo sapiens genes, from OCR of the figure and alias matching: KCNH2, CUZD1, FDFT1, MSX2, IDI1, HPD, CCN6, AGO2, VSX1, PPP5C, PPT1

Caption: Construction of the biosynthetic pathway of 3β,12β-Di-O-Glc-PPT in the engineered yeast. The intrinsic Saccharomyces cerevisiae pathway is indicated by black and grey arrows. The double arrows show the multiple-step reactions. The Panax ginseng pathway is shown by blue arrows; the glycosylation reactions are shown by red arrows. The genes in black are up-regulated; the gene in grey is down-regulated; the genes in green are from P. ginseng; the gene in magenta is from Arabidopsis thaliana; and the gene in red is from Bacillus subtilis. The compounds in blue background are aglycones; the compounds in purple background are by-products; and the compound in orange background is target product.
Paper: Production of a Novel Protopanaxatriol-Type Ginsenoside by Yeast Cell Factories. Chen Zhou, et al. Bioengineering (Basel). 2023 Apr;10(4). PMC10135449, F1
Pathway figure: Construction of the biosynthetic pathway of 3B,12Beta-Di-O-Glc-PPT in the engineered yeast
